MNXR96888: P-cresol transport vis diffusion (extra-organism to periplasm)

Reaction: 4-methylphenol (MNXM828) [side 1] = 4-methylphenol (MNXM828) [side 2]
Mass and charge balanced. Transport between compartments.

The same reaction in each source database:
- BiGG CREStex (P-cresol transport vis diffusion (extra-organism to periplasm)): P-Cresol [extracellular] = P-Cresol [periplasm]
- BiGG DM_4crsol_c (Sink needed to allow p-Cresol to leave system): P-Cresol [model boundary] = P-Cresol [cytosol]
- BiGG EX_4crsol_e (P-Cresol exchange): P-Cresol [model boundary] = P-Cresol [extracellular]
- BiGG EX_pcresol_e (P-Cresol Exchange): P-Cresol [model boundary] = P-Cresol [extracellular]
- BiGG PCRESOLup (P-Cresol Uptake into the Liver): P-Cresol [cytosol] = P-Cresol [extracellular]
- MetaCyc TRANS-RXN0-500: 4-methylphenol [inside] => 4-methylphenol [outside]
- Rhea 35071: 4-methylphenol(in) = 4-methylphenol(out)
- ModelSEED rxn29230 (TRANS-RXN0-500.cp): p-Cresol [inside] = p-Cresol [outside]
- VMH PCRESOLtex: p-Cresol [extracellular] => p-Cresol [periplasm]
- VMH PCRESOLup: p-Cresol [extracellular] => p-Cresol [cytosol]
